cerous chloride
Homo sapiens, Comparative Toxicogenomics Database, MeSH C026690

Cerous chloride results in decreased expression of mRNA:
- ALOX12, CAT, CCS, DHCR24, DUOX1, EPX, FOXM1, GAPDH, GCLM, GPX2, GPX7, GSTP1, GTF2I, HSPA1A, MBL2, MPV17, MSRA, NOS2, NUDT1, PNKP, PRDX1, PRDX2, PTGS2, PXDN, SCARA3, SIRT2, STK25, TXNRD2, UCP2 (PMID 28954213)

Cerous chloride affects the expression of mRNA:
- APOE, CYGB, DUSP1, EPHX2, GPX3, GPX4, HMOX1, MPO, NCF2, SQSTM1 (PMID 28954213)

Cerous chloride results in increased expression of mRNA:
- B2M, CCL5, FTH1, GCLC, LPO, MB, SIRT2, TXN, TXNRD1 (PMID 28954213)

Cerous chloride results in increased expression of protein:
- MAP1LC3B (PMID 38253231)

Cerous chloride affects the expression of protein:
- PCNA (PMID 28954213)

Interactions in context:
- [cerous chloride co-treated with lanthanum chloride] results in decreased expression of ALOX12 mRNA (PMID 28954213)
- [cerous chloride co-treated with lanthanum chloride] results in increased expression of AOX1 mRNA (PMID 28954213)
- [cerous chloride co-treated with lanthanum chloride] results in increased expression of APOE mRNA (PMID 28954213)
- [cerous chloride co-treated with lanthanum chloride] results in decreased expression of CAT mRNA (PMID 28954213)
- [cerous chloride co-treated with lanthanum chloride] results in increased expression of CCL5 mRNA (PMID 28954213)
- [cerous chloride co-treated with lanthanum chloride] affects the expression of CCS mRNA (PMID 28954213)
- [cerous chloride co-treated with lanthanum chloride] results in increased expression of CYGB mRNA (PMID 28954213)
- [cerous chloride co-treated with lanthanum chloride] results in increased expression of DUOX1 mRNA (PMID 28954213)
- [cerous chloride co-treated with lanthanum chloride] results in increased expression of DUOX2 mRNA (PMID 28954213)
- [cerous chloride co-treated with lanthanum chloride] results in increased expression of DUSP1 mRNA (PMID 28954213)
- [cerous chloride co-treated with lanthanum chloride] results in increased expression of EPHX2 mRNA (PMID 28954213)
- [cerous chloride co-treated with lanthanum chloride] results in decreased expression of FOXM1 mRNA (PMID 28954213)
- [cerous chloride co-treated with lanthanum chloride] results in decreased expression of GAPDH mRNA (PMID 28954213)
- [cerous chloride co-treated with lanthanum chloride] results in increased expression of GCLC mRNA (PMID 28954213)
- [cerous chloride co-treated with lanthanum chloride] results in increased expression of GPX3 mRNA (PMID 28954213)
- [cerous chloride co-treated with lanthanum chloride] results in decreased expression of GPX7 mRNA (PMID 28954213)
- [cerous chloride co-treated with lanthanum chloride] results in increased expression of GSTZ1 mRNA (PMID 28954213)
- [cerous chloride co-treated with lanthanum chloride] results in decreased expression of HMOX1 mRNA (PMID 28954213)
- [cerous chloride co-treated with lanthanum chloride] results in increased expression of LPO mRNA (PMID 28954213)
- [cerous chloride co-treated with lanthanum chloride] results in increased expression of MB mRNA (PMID 28954213)
- [cerous chloride co-treated with lanthanum chloride] results in decreased expression of MBL2 mRNA (PMID 28954213)
- [cerous chloride co-treated with lanthanum chloride] results in increased expression of MPV17 mRNA (PMID 28954213)
- [cerous chloride co-treated with lanthanum chloride] results in increased expression of NCF1 mRNA (PMID 28954213)
- [cerous chloride co-treated with lanthanum chloride] results in increased expression of NCF2 mRNA (PMID 28954213)
- [cerous chloride co-treated with lanthanum chloride] results in increased expression of NOS2 mRNA (PMID 28954213)
- cerous chloride results in decreased expression of and affects the localization of NPM1 protein (PMID 38253231)
- [cerous chloride co-treated with lanthanum chloride] results in decreased expression of NUDT1 mRNA (PMID 28954213)
- [cerous chloride co-treated with lanthanum chloride] affects the expression of PCNA protein (PMID 28954213)
- [cerous chloride co-treated with lanthanum chloride] results in decreased expression of PRDX1 mRNA (PMID 28954213)
- [cerous chloride co-treated with lanthanum chloride] results in increased expression of PRDX5 mRNA (PMID 28954213)
- [cerous chloride co-treated with lanthanum chloride] results in decreased expression of PREX1 mRNA (PMID 28954213)
- [cerous chloride co-treated with lanthanum chloride] results in decreased expression of PXDN mRNA (PMID 28954213)
- [cerous chloride co-treated with Cisplatin] results in increased expression of RAD51 protein (PMID 38253231)
- [cerous chloride co-treated with lanthanum chloride] results in increased expression of SELENOP mRNA (PMID 28954213)
- [cerous chloride co-treated with lanthanum chloride] results in increased expression of SIRT2 mRNA (PMID 28954213)
- [cerous chloride co-treated with lanthanum chloride] results in increased expression of SOD2 mRNA (PMID 28954213)
- [cerous chloride co-treated with lanthanum chloride] results in increased expression of SQSTM1 mRNA (PMID 28954213)
- [cerous chloride co-treated with lanthanum chloride] results in increased expression of SRXN1 mRNA (PMID 28954213)
- [cerous chloride co-treated with lanthanum chloride] results in decreased expression of STK25 mRNA (PMID 28954213)
- [cerous chloride co-treated with lanthanum chloride] affects the expression of UCP2 mRNA (PMID 28954213)

Effects on cell and tissue processes:
- cerous chloride results in increased apoptotic process, in Hep G2 Cells (PMID 28954213)
- cerous chloride affects cell population proliferation, in HT29 Cells (PMID 28954213)
- [cerous chloride co-treated with lanthanum chloride] affects cell population proliferation, in Hep G2 Cells (PMID 28954213)
- [cerous chloride co-treated with lanthanum chloride] affects cell population proliferation, in HT29 Cells (PMID 28954213)
- cerous chloride results in decreased cell population proliferation, in Hep G2 Cells (PMID 28954213)
- cerous chloride results in increased negative regulation of actin filament polymerization, in MDA-MB-231 Cells (PMID 38253231)
- [cerous chloride co-treated with Cisplatin] results in increased negative regulation of cell cycle phase transition, in MDA-MB-231 Cells (PMID 38253231)
- cerous chloride results in increased negative regulation of cell migration, in MDA-MB-231 Cells (PMID 38253231)
- cerous chloride results in increased negative regulation of mitochondrial membrane potential, in MDA-MB-231 Cells (PMID 38253231)
- cerous chloride results in increased negative regulation of mitotic cell cycle, in HT29 Cells (PMID 28954213)
- [cerous chloride co-treated with Cisplatin] results in increased positive regulation of apoptotic process, in MDA-MB-231 Cells (PMID 38253231)
- benzyloxycarbonylleucyl-leucyl-leucine aldehyde promotes the reaction [cerous chloride results in increased positive regulation of protein ubiquitination], in MDA-MB-231 Cells (PMID 38253231)
- cerous chloride results in increased positive regulation of protein ubiquitination, in MDA-MB-231 Cells (PMID 38253231)
- cerous chloride results in increased positive regulation of reactive oxygen species biosynthetic process, in MDA-MB-231 Cells (PMID 38253231)
